MetaCyc pathway class: Aldehyde Degradation

ModelSEED biochemistry holds 24 reactions in this class.

Broader classes: Degradation/Utilization/Assimilation

Narrower classes: Lactaldehyde Degradation; Methylglyoxal Detoxification

Pathways whose reactions all fall in this class (10):
- L-lactaldehyde degradation (aerobic) (3 reactions)
- L-lactaldehyde degradation (anaerobic) (1 reactions)
- methylglyoxal degradation I (9 reactions)
- methylglyoxal degradation II (1 reactions)
- methylglyoxal degradation III (2 reactions)
- methylglyoxal degradation IV (5 reactions)
- methylglyoxal degradation V (4 reactions)
- methylglyoxal degradation VI (4 reactions)
- methylglyoxal degradation VII (1 reactions)
- superpathway of methylglyoxal degradation (16 reactions)